Reaction: CO2 + 2-Hydroxymuconate semialdehyde <-> 3-Carboxy-2-hydroxymuconate semialdehyde (SABIO-RK)